MNXR166539: 2-methoxy-6-polyprenyl-1,4-benzoquinol methylase

Reaction: a 2-methoxy-6-(all-trans-polyprenyl)benzene-1,4-diol (MNXM1088776) + S-adenosyl-L-methionine (MNXM1363767) = a 5-methoxy-2-methyl-3-(all-trans-polyprenyl)benzene-1,4-diol (MNXM1088777) + S-adenosyl-L-homocysteine (MNXM1102167)
Not balanced or not checked.
EC numbers: 2.1.1.201 (2-methoxy-6-polyprenyl-1,4-benzoquinol methylase)

The same reaction in each source database:
- Rhea 28286: a 2-methoxy-6-(all-trans-polyprenyl)benzene-1,4-diol + S-adenosyl-L-methionine = a 5-methoxy-2-methyl-3-(all-trans-polyprenyl)benzene-1,4-diol + S-adenosyl-L-homocysteine + H(+)
